One subsystem of iBWG_1329, a genome-scale metabolic model of Escherichia coli BW2952: 9 reactions and 8 genes.

reaction | equation | compartment | EC | gene rule | PMID
Aminoacetone:oxygen oxidoreductase(deaminating)(flavin-containing) | Aminoacetone + H2O + O2 -> Hydrogen peroxide + Methylglyoxal + Ammonium | cytosol | 1.4.3.4, 1.4.3.21, 1.4.3.6 | - | -
Aldose reductase (methylglyoxal) | H+ + Methylglyoxal + NADPH -> Acetol cytosol + NADP+ | cytosol | 1.1.1.- | BWG_RS15095 or BWG_RS01050 or BWG_RS08780 or BWG_RS15040 | -
Glyoxalase III | H2O + Methylglyoxal -> H+ + D-Lactate | cytosol | 4.2.1.130 | - | -
L-Lactaldehyde:NADP+ 1-oxidoreductase | H+ + Methylglyoxal + NADPH -> L-Lactaldehyde + NADP+ | cytosol | 1.1.1.283, 1.2.1.49 | - | -
D-Lactaldehyde:NAD+ 1-oxidoreductase | H+ + Methylglyoxal + NADH -> D-Lactaldehyde + NAD+ | cytosol | 1.1.1.79, 1.1.1.78 | gldA | -
Lacaldehyde reductase (R-propane-1,2-diol forming) | H+ + D-Lactaldehyde + NADH <-> (R)-Propane-1,2-diol + NAD+ | cytosol | 1.1.1.77 | - | -
Lactoylglutathione lyase | Reduced glutathione + Methylglyoxal -> (R)-S-Lactoylglutathione | cytosol | 4.4.1.5 | BWG_RS08100 | -
Hydroxyacylglutathione hydrolase | H2O + (R)-S-Lactoylglutathione -> Reduced glutathione + H+ + D-Lactate | cytosol | 3.1.2.6 | BWG_RS01075 | -
Methylglyoxal synthase | Dihydroxyacetone phosphate -> Methylglyoxal + Phosphate | cytosol | 4.2.3.3 | BWG_RS04530 | -

Genes: BWG_RS15095, BWG_RS01050, BWG_RS08780, BWG_RS15040, BWG_RS01075, gldA, BWG_RS08100, BWG_RS04530

Subsystem: Methylglyoxal Metabolism